A drug group

[Class]
Antibacterial

This drug group is Quinolone.
KEGG drug group DG01550

[Members]
Fluoroquinolone
DG00616  Ofloxacin
D00453  Ofloxacin (JP19/USP/INN)  <JP/US>
D08291  Ofloxacin hydrochloride
DG00617  Ciprofloxacin
D00186  Ciprofloxacin (JP19/USP/INN)  <JP/US>
D02216  Ciprofloxacin hydrochloride (USP); Ciprofloxacin hydrochloride hydrate (JP19)  <JP/US>
D07702  Ciprofloxacin lactate
D10822  Ciprofloxacin hydrate (JAN)
DG00618  Pefloxacin
D02306  Pefloxacin (USAN/INN)
D02307  Pefloxacin mesylate (USAN)
DG00619  Enoxacin
D00310  Enoxacin (USAN/INN)
D05461  Enoxacin hydrate (JP19)
D02469  Temafloxacin hydrochloride (JAN/USAN)
DG00620  Norfloxacin
D00210  Norfloxacin (JP19/USP/INN)  <JP>
D08287  Norfloxacin nicotinate
DG00621  Lomefloxacin
D02318  Lomefloxacin (USAN)
D00873  Lomefloxacin hydrochloride (JAN/USAN)  <JP>
D02541  Lomefloxacin mesylate (USAN)
D01716  Fleroxacin (JAN/USAN/INN)
D00590  Sparfloxacin (JAN/USAN/INN)
DG00622  Rufloxacin
D02474  Rufloxacin (INN)
D08496  Rufloxacin hydrochloride
DG00623  Grepafloxacin
C11368  Grepafloxacin
D02178  Grepafloxacin hydrochloride (JAN/USAN)
DG00624  Levofloxacin
D08120  Levofloxacin (INN)
D00588  Levofloxacin (USP); Levofloxacin hydrate (JP19)  <JP/US>
DG00625  Trovafloxacin
D08654  Trovafloxacin (INN)
D02123  Trovafloxacin mesylate (USAN)
DG00626  Moxifloxacin
D08237  Moxifloxacin (INN)
D00874  Moxifloxacin hydrochloride (JAN/USP)  <JP/US>
D11618  Moxifloxacin hydrochloride monohydrate  <US>
DG00627  Gemifloxacin
D08012  Gemifloxacin (INN)
D02471  Gemifloxacin mesylate (USAN)
DG00628  Gatifloxacin
D08011  Gatifloxacin (INN)  <US>
D00589  Gatifloxacin (USAN); Gatifloxacin hydrate (JP19)  <JP/US>
D01144  Prulifloxacin (JAN/INN)  <JP>
DG00629  Pazufloxacin
D01153  Pazufloxacin (JAN/INN)
D05382  Pazufloxacin mesilate (JP19)  <JP>
D02540  Garenoxacin mesylate (USAN); Garenoxacin mesilate hydrate (JAN)  <JP>
D02475  Sitafloxacin (USAN); Sitafloxacin hydrate (JAN)  <JP>
DG01217  Tosufloxacin
D02317  Tosufloxacin (USAN)
D01996  Tosufloxacin tosylate hydrate (JP19)  <JP>
DG01215  Delafloxacin
D09330  Delafloxacin (USAN)
D09331  Delafloxacin meglumine (USAN)  <US>
D11933  Levonadifloxacin (INN)
D10772  Lascufloxacin hydrochloride (JAN)  <JP>
D01147  Nadifloxacin (JAN/INN)  <JP>
D08872  Besifloxacin hydrochloride (USAN)  <US>
DG01214  Alatrofloxacin
D07562  Alatrofloxacin (INN)
D02470  Alatrofloxacin mesylate (USAN)
DG01216  Sarafloxacin
D08506  Sarafloxacin (INN)
D05802  Sarafloxacin hydrochloride (USAN)
DG01226  Amifloxacin
D02902  Amifloxacin (USAN/INN)
D02903  Amifloxacin mesylate (USAN)
DG01227  Danofloxacin
D07774  Danofloxacin (INN)
D03646  Danofloxacin mesylate (USAN)
D11101  Danofloxacin mesilate hydrate (JAN)
DG01228  Difloxacin
D07828  Difloxacin (INN)
D03810  Difloxacin hydrochloride (USAN)
DG01626  Acorafloxacin
D10435  Acorafloxacin (USAN/INN)
D10544  Acorafloxacin hydrochloride (USAN)
D02473  Enrofloxacin (USP/INN)
D08156  Marbofloxacin (USP/INN)
D08299  Orbifloxacin (USP/INN)
D10575  Finafloxacin (INN)  <US>
D02463  Balofloxacin hydrate (JAN)
D02539  Clinafloxacin hydrochloride (USAN)
D03118  Binfloxacin (USAN/INN)
D04485  Ibafloxacin (USAN/INN)
D05605  Premafloxacin (USAN/INN)
D09782  Cadrofloxacin hydrochloride (JAN)
D09840  Olamufloxacin mesilate (JAN)
D02305  Rosoxacin (USAN/INN)
Nalidixic acid
D00183  Nalidixic acid (JP19/USP/INN)
D05110  Nalidixate sodium (USAN)
D01431  Piromidic acid (JAN/INN)
Pipemidic acid
D08379  Pipemidic acid (INN)
D01531  Pipemidic acid hydrate (JP19)
D02301  Oxolinic acid (USAN/INN)
D00872  Cinoxacin (JP19/USP/INN)
D02302  Flumequine (USAN/INN)
D09544  Ozenoxacin (JAN/USAN/INN)  <JP>
D02303  Miloxacin (INN)
D02467  Droxacin sodium (USAN)
D02468  Tioxacin (INN)

[Comment]
ATC code: J01M
